# CSRP1 (cysteine and glycine rich protein 1)

Organism: Homo sapiens
Source: PhosphoSitePlus regulatory sites

Modified sites with a known effect (2):
- Y57 phosphorylation: AVHGEEIyCKSCYGK | domain LIM | function: intracellular localization | PMID 12802285
- Y62 phosphorylation: EIYCKSCyGKKYGPK | domain LIM | function: intracellular localization | PMID 12802285

Protein type: Cytoskeletal; Motility/polarity/chemotaxis
UniProt: P21291
